MNXR193423: reaction in the MetaNetX namespace

Reaction: 2 NADH (MNXM10) + an electron-transfer quinone (MNXM2824) + 2 FMNH(.) (MNXM731823) = 2 FMNH2 (MNXM1107623) + an electron-transfer quinol (MNXM162252) + 2 H(+) (MNXM1) + 2 NAD(+) (MNXM8)
Mass and charge balanced.
EC numbers: 1.19.1.M1

The same reaction in each source database:
- MetaCyc RXN-21798: 2 NAD+ + an electron-transfer quinol + 2 a reduced flavodoxin <= 2 NADH + an electron-transfer quinone + 2 a flavodoxin semiquinone + 2 H+
